Text mining of the figure suggests these Homo sapiens genes: IGF1, IRS1, APC, RHEB, MTOR

Caption: GSK3b and growth regulation. GSK3b activity is suppressed by the insulin/IGF1 and WNT signaling pathways. In the resting state, GSK3b is constitutively active and suppresses growth signaling, translation, and glycogenesis by phosphorylating multiple targets. Activation of Akt by the insulin signaling pathway leads to phosphorylation and suppression of GSK3b activity. GSK3b is also active in the absence of WNT signaling leading to inhibition of mTORC1 and cell growth. Conversely, active mTORC1 inhibits GSK3b activity in a negative feedback loop through S6K
Paper: An expanding GSK3 network: implications for aging research. Dylan C. Souder, et al. GeroScience. 2019 Aug;41(4):369-382. PMC6815315, Fig. 1
Pathway figure: GSK3b and growth regulation
